Sos1 (MGI:MGI:98354)
GO-CAM causal activity model. Organism: Mus musculus.

Annotated activities:
- Sos1 has guanyl-nucleotide exchange factor activity [PMID 15728722]
- Sos1 acts causally upstream of or within pericardium morphogenesis [PMID 9030684]
- Sos1 acts causally upstream of or within vitellogenesis [PMID 9030684]
- Sos1 acts causally upstream of or within cardiac atrium morphogenesis [PMID 9030684]
- Sos1 acts causally upstream of or within fibroblast growth factor receptor signaling pathway [PMID 11585837]
- Sos1 acts causally upstream of or within small GTPase-mediated signal transduction [PMID 15728722]
- Sos1 acts causally upstream of or within regulation of T cell proliferation [PMID 24043312]
- Sos1 acts causally upstream of or within roof of mouth development [PMID 9030684]
- Sos1 acts causally upstream of or within midbrain morphogenesis [PMID 9030684]
- Sos1 acts causally upstream of or within multicellular organism growth [PMID 9030684]
- Sos1 acts causally upstream of or within lymphocyte homeostasis [PMID 24043312]
- Sos1 acts causally upstream of or within heart trabecula morphogenesis [PMID 9030684]
- Sos1 acts causally upstream of or within epidermal growth factor receptor signaling pathway [PMID 9030684]
- Sos1 acts causally upstream of or within blood vessel morphogenesis [PMID 9030684]
- Sos1 acts causally upstream of or within regulation of T cell differentiation in thymus [PMID 24043312]
- Sos1 acts causally upstream of or within hair follicle development [PMID 9030684]
- Sos1 acts causally upstream of or within B cell homeostasis [PMID 24043312]
- Sos1 acts causally upstream of or within eyelid development in camera-type eye [PMID 9030684]
- Sos1 acts causally upstream of or within heart morphogenesis [PMID 9030684]
- Sos1 acts causally upstream of or within regulation of pro-B cell differentiation [PMID 24043312]
- Sos1 has protein binding; input Ptpn6 [PMID 8632004]
- Sos1 has protein binding; input Themis2; occurs in B cell [PMID 22732588]
- Sos1 has protein binding; input Themis; occurs in B cell [PMID 22732588]
- Sos1 has protein binding; input Frs2 [PMID 9182757]
- Sos1 has protein binding; input Themis2; occurs in thymocyte [PMID 22732588]
- Sos1 has protein binding; input Spry4 [PMID 16339969]
- Sos1 has protein binding; input Themis; occurs in thymocyte [PMID 22732588]